Curated chemical-gene interactions, Comparative Toxicogenomics Database
Organism: organism not stated

The compound analog results in decreased activity of protein:
- UGCG (PMID 33639165)

Compound: venglustat (MeSH C000608118)
